CYP7B activity, inhibition leads to 7α-hydroxypregnenolone synthesis in the brain, decreased
Key event relationship 1493, AOP-Wiki
Upstream event: CYP7B activity, inhibition
Downstream event: 7α-hydroxypregnenolone synthesis in the brain, decreased

Taxa (evidence): Japanese quail
Life stages: All life stages
Sex: Mixed

Part of:
- Inhibition of CYP7B activity leads to decreased reproductive success via decreased locomotor activity (AOP 218)
- Inhibition of CYP7B activity leads to decreased reproductive success via decreased sexual behavior (AOP 219)

Description:
Neurosteroids are steroids synthesized in the brain that interact with cell surface receptors or ligand-gated ion channels in order to modify the neuronal excitability (Paul and Purdy, 1992). They are involved in numerous biological functions including locomotor activity, memory, learning, sexually-dimorphic behaviors and anxiety.
Neurosteroids are synthesized from pregnenolone or its derivatives by different cytochromes P450. Among these CYPs is CYP7B hydroxylase which synthesizes the neurosteroid 7α-hydroxypregnenolone. CYP7B is the only enzyme responsible for the synthesis of this neurosteroid. Therefore, its inhibition induces a decrease in 7α-hydroxypregnenolone concentration in the brain.
The expression of CYP7B and the synthesis of its molecular product vary cyclically on a daily and/or seasonal basis. In male quail, a diurnal animal, CYP7B expression and 7α-hydroxypregnenolone are inhibited by melatonin secretion, a hormone involved in circadian rhythm and sleep regulation. Oppositely, in a nocturnal animal such a newt, melatonin acts as an inducer of CYP7B expression and 7α-hydroxypregnenolone synthesis. These results indicate that CYP7B expression and therefore 7α-hydroxypregnenolone synthesis follow a circadian rhythm regulation.
In addition to this daily variation, CYP7B and its product are regulated by seasons in salmon and male newt where it peaks during homing migration (salmon) and breeding (newt) period (Haraguchi et al., 2009). It is plausible that the same seasonal variation occurs in avian.

Biological plausibility:
The vertebrate brain expresses all the enzymes involved in the different steroidogenic pathways, including CYP7B (review do Rego and Vaudry, 2016; Tsutsui and Yamazaki, 1995). These enzymes in the brain are known to convert cholesterol into pregnenolone, the precursor of 7α-hydroxypregnenolone Therefore, the brain possesses both the molecular precursor and the enzyme required to synthesized 7α-hydroxypregnenolone. Since CYP7B is the only enzyme known to synthesize 7α-hydroxypregnenolone, its inhibition is assumed to decrease 7α-hydroxypregnenolone concentration in the brain.
In the quail brain, the precise localization of CYP7B protein was explored and the results were as followed: nucleus preopticus medialis (POM), the nucleus paraventricularis magnocellularis (PVN), the nucleus ventrodedialis hypothalami (VMN), the nucleus dorsolateralis anterior thalami (DLA) and the nucleus lateralis anterior thalami (LA) (Tsutsui et al., 2008).
In the salmon, cells expressing CYP7B are mainly localized in the magnocellular preoptic nucleus, oculomotor nucleus, nucleus lateralis valvulae, and nucleus lateralis valvulae (Haraguchi et al., 2015).
In the newt brain, CYP7B cells are mainly localized in the anterior preoptic area, the magnocellular preoptic nucleus, and the tegmental area. It was also detected in the lateral and dorsal pallium, the suprachiasmatic nucleus, the ventral hypothalamic nucleus, and the tectum mesencephali (Haraguchi et al., 2010).

Empirical evidence:
- CYP7B inhibitor (ketoconazole, 10-4 M) decreased the synthesis of 7α-hydroxypregnenolone in vitro (Tsutsui et al., 2008; Matsunaga et al., 2008; Toyoda et al., 2012).
- CYP7B inhibitor (intracerebroventricular injection of ketoconazole, 5 μg, from 5 AM to 6 AM) decreased the synthesis of 7α-hydroxypregnenolone in the brain (quail) in vivo (Tsutsui et al., 2008).
- CYP7B activity is regulated (inhibited) by melatonin in male quail. When male quail brains were injected (intracerebroventricular) with a melatonin receptor antagonist (luzindole), the production of 7α-hydroxypregnenolone significantly increased (Tsutsui et al., 2008). The opposite effect was observed on newt where melatonin stimulated 7α-hydroxypregnenolone synthesis (Koyama et al., 2009).
- Similarly, orbital enucleation and pinealectomy performed on male quail, which abolished melatonin synthesis, induces a significant increase in 7α-hydroxypregnenolone concentration (Tsutsui et al., 2008).

Quantitative understanding:
Little is known about the dose-response of CYP7B inhibitors. This information is lacking in the literature.
One experiment conducted in vitro with mouse recombinant enzyme showed that 1 µM clotriconazole significantly decreased CYP7B activity while 10 µM abolished it (Rose et al., 1997). However, the subtrate used in the experiment was DHEA meaning that the measured product was 7α-hydroxyDHEA. It is highly plausible that the same result would have been observed with pregnenolone as a substrate for CYP7B and 7α-hydroxypregnenolone as a product.

Taxonomic applicability:
The vertebrate brain expresses all the enzymes involved in the different steroidogenic pathways (do Rego and Vaudry, 2016; Tsutsui et al., 1999).
The physiological function of 7α-hydroxypregnenolone is more understood in birds, newts, and rats than in human. However, the direct causal effect between CYP7B inhibition and the decrease in 7α-hydroxyPREG was demonstrated in human, fish and other vertebrates (Haraguchi et al., 2015; Yantsevich et al., 2014; Yau et al., 2006).
Therefore, it is plausible that this KER is applicable to all vertebrates.

References:
do Rego, J.L., and Vaudry, H. (2016). Comparative aspects of neurosteroidogenesis: From fish to mammals. Gen Comp Endocrinol 227, 120-129.
Haraguchi, S., Matsunaga, M., Koyama, T., Do Rego, J.L., and Tsutsui, K. (2009). Seasonal changes in the synthesis of the neurosteroid 7alpha-hydroxypregnenolone stimulating locomotor activity in newts. Ann N Y Acad Sci 1163, 410-413.
Haraguchi, S., Koyama, T., Hasunuma, I., Vaudry, H., and Tsutsui, K. (2010). Prolactin increases the synthesis of 7α-hydroxypregnenolone, a key factor for induction of locomotor activity, in breeding male newts. Endocrinology 151, 2211–2222.
Haraguchi, S., Yamamoto, Y., Suzuki, Y., Hyung Chang, J., Koyama, T., Sato, M., Mita, M., Ueda, H., and Tsutsui, K. (2015). 7alpha-Hydroxypregnenolone, a key neuronal modulator of locomotion, stimulates upstream migration by means of the dopaminergic system in salmon. Sci Rep 5, 12546.
Koyama, T., Haraguchi, S., Vaudry, H., and Tsutsui, K. (2009). Diurnal changes in the synthesis of the neurosteroid 7alpha-hydroxypregnenolone stimulating locomotor activity in newts. Ann N Y Acad Sci 1163, 444-447.
Paul, S.M., and Purdy, R.H. (1992). Neuroactive steroids. FASEB J 6, 2311-2322.
Tsutsui, K., Inoue, K., Miyabara, H., Suzuki, S., Ogura, Y., and Haraguchi, S. (2008). 7Alpha-hydroxypregnenolone mediates melatonin action underlying diurnal locomotor rhythms. J Neurosci 28, 2158-2167.
Tsutsui, K., Ukena, K., Takase, M., Kohchi, C., and Lea, R.W. (1999). Neurosteroid biosynthesis in vertebrate brains. Comp Biochem Physiol C Pharmacol Toxicol Endocrinol 124, 121-129.
Tsutsui, K., and Yamazaki, T. (1995). Avian neurosteroids. I. Pregnenolone biosynthesis in the quail brain. Brain Res 678, 1-9.
Yantsevich, A.V., Dichenko, Y.V., Mackenzie, F., Mukha, D.V., Baranovsky, A.V., Gilep, A.A., Usanov, S.A., and Strushkevich, N.V. (2014). Human steroid and oxysterol 7alpha-hydroxylase CYP7B1: substrate specificity, azole binding and misfolding of clinically relevant mutants. FEBS J 281, 1700-1713.
Yau, J.L., Noble, J., Graham, M., and Seckl, J.R. (2006). Central administration of a cytochrome P450-7B product 7 alpha-hydroxypregnenolone improves spatial memory retention in cognitively impaired aged rats. J Neurosci 26, 11034-11040.